Organism: Mus musculus

Receptors in cell-cell communication lists:
- Adrb2 (Beta-2 adrenergic receptor): listed by OmniPath ligrecextra; PMID 32196115
- Gpr162 (Probable G protein-coupled receptor 162): listed by OmniPath ligrecextra
- Ldlr (Low-density lipoprotein receptor): listed by OmniPath ligrecextra; PMID 32196115
- Tfr2 (Transferrin receptor protein 2): listed by OmniPath ligrecextra; PMID 11027676
- Tfrc (Transferrin receptor protein 1): listed by OmniPath ligrecextra; stimulation; PMID 20404192, 6270680, 14691533, 14980223, 16354665, 16271884, 12210842, 17145710, 6268632, 21788477, 9546397, 11027676, 29302006, 29950717

Ligand: Tf
Protein name: Serotransferrin